Nicotine
organism not stated, Comparative Toxicogenomics Database, MeSH D009538

Nicotine results in increased secretion of protein:
- FGF2, PDGFA, TGFA, VEGFA (PMID 17630920)

Nicotine affects the expression of:
- CRP, EDN1 (PMID 19637760)

Nicotine results in decreased activity of protein:
- CYP2E1 (PMID 25221795)
- KCND3 (PMID 10973847)

Nicotine results in increased expression of protein:
- KDR, PTGS2 (PMID 17630920)

Nicotine results in increased expression of:
- ACTA2 (PMID 28440100)

Nicotine results in increased susceptibility to protein:
- CCK (PMID 18204935)

Nicotine binds to protein:
- CYP2A13 (PMID 23907605)

Nicotine results in decreased susceptibility to protein alternative form:
- KNG1 (PMID 10976548)

Nicotine results in decreased expression of mRNA:
- UBE3A (PMID 16949557)

Interactions in context:
- Mecamylamine affects the reaction [Nicotine inhibits the reaction [APP protein results in increased activity of CASP3 protein]] (PMID 14757701)
- Nicotine inhibits the reaction [APP protein results in increased activity of CASP3 protein] (PMID 14757701)
- Carbachol inhibits the reaction [Nicotine binds to [CHRNA4 protein binds to CHRNB2 protein]] (PMID 11708903)
- epibatidine analog inhibits the reaction [Nicotine binds to [CHRNA4 protein binds to CHRNB2 protein]] (PMID 11708903)
- epibatidine inhibits the reaction [Nicotine binds to [CHRNA4 protein binds to CHRNB2 protein]] (PMID 11708903)
- imidacloprid analog inhibits the reaction [Nicotine binds to [CHRNA4 protein binds to CHRNB2 protein]] (PMID 11708903)
- imidacloprid inhibits the reaction [Nicotine binds to [CHRNA4 protein binds to CHRNB2 protein]] (PMID 11708903)
- imidacloprid promotes the reaction [Nicotine binds to [CHRNA4 protein co-treated with CHRNB2 protein]] (PMID 11076703)
- Nicotine analog results in increased activity of [CHRNA4 protein binds to CHRNB2 protein] (PMID 11708903)
- Nicotine binds to [CHRNA4 protein binds to CHRNB2 protein] (PMID 11708903)
- Nicotine binds to [CHRNA4 protein co-treated with CHRNB2 protein] (PMID 11076703)
- thiacloprid analog inhibits the reaction [Nicotine binds to [CHRNA4 protein binds to CHRNB2 protein]] (PMID 11708903)
- thiacloprid inhibits the reaction [Nicotine binds to [CHRNA4 protein binds to CHRNB2 protein]] (PMID 11708903)
- thiacloprid promotes the reaction [Nicotine binds to [CHRNA4 protein co-treated with CHRNB2 protein]] (PMID 11076703)
- CYP2A13 protein results in increased metabolism of Nicotine (PMID 22486895)
- CYP2A6 protein results in increased metabolism of Nicotine (PMID 15735610, 16857725, 18305452)
- [CYP2A6 protein results in increased metabolism of Nicotine] which results in increased chemical synthesis of Cotinine (PMID 23936477)
- CYP2A6 protein results in increased oxidation of Nicotine (PMID 16470306)
- [N-(2-(4-(2-methoxyphenyl)-1-piperazinyl)ethyl)-N-(2-pyridinyl)cyclohexanecarboxamide binds to and results in decreased activity of HTR1A protein] which results in decreased susceptibility to Nicotine (PMID 10771018)
- JUN protein affects the reaction [Nicotine results in increased expression of PLAUR mRNA] (PMID 22261521)
- MAP2K1 protein affects the reaction [Nicotine results in increased expression of PLAUR mRNA] (PMID 22261521)
- NFKBIA protein affects the reaction [Nicotine results in increased expression of PLAUR mRNA] (PMID 22261521)
- NFKBIB protein affects the reaction [Nicotine results in increased expression of PLAUR mRNA] (PMID 22261521)

Effects on cell and tissue processes:
- [Nicotine results in increased positive regulation of cation channel activity] which results in increased acetylcholine-gated monoatomic cation-selective channel activity (PMID 30954810)
- Nicotine results in decreased anoikis, in Lung, Epithelial Cells, Cells, Cultured (PMID 18844224)
- Nicotine inhibits the reaction [APP protein results in increased apoptotic process], in Hippocampus, Neurons, Cells, Cultured (PMID 14757701)
- Nicotine affects cell cycle (PMID 18450646)
- Nicotine affects cell differentiation (PMID 18450646)
- Nicotine results in increased cell population proliferation, in Lung, Cell Line, Tumor (PMID 17630920)
- Nicotine results in increased cell population proliferation, in Colon (PMID 17630920)
- Nicotine results in increased cell population proliferation, in Stomach (PMID 17630920)
- Nicotine results in increased cell population proliferation, in Lung (PMID 17630920)
- Nicotine results in increased cell population proliferation, in Endothelial Cells (PMID 17630920)
- Nicotine results in increased cell population proliferation, in Mesangial Cells (PMID 20685820)
- Nicotine results in decreased chemical synaptic transmission, in Hippocampus (PMID 17259867)
- Nicotine inhibits the reaction [N-Formylmethionine Leucyl-Phenylalanine results in increased leukocyte chemotaxis], in Neutrophils (PMID 3037731)
- Nicotine results in increased leukocyte chemotaxis, in Neutrophils, Cells, Cultured (PMID 3037731)
- CAT protein inhibits the reaction [Nicotine results in increased leukocyte tethering or rolling], in Brain, Cerebral Veins (PMID 9413272)
- Nicotine results in increased MAPK cascade (PMID 17630920)
- Nicotine results in increased membrane lipid catabolic process (PMID 19946227)
- Nicotine results in increased positive regulation of cation channel activity (PMID 30954810)
- Nicotine results in increased positive regulation of hepatic stellate cell activation (PMID 28440100)
- Nicotine results in decreased positive regulation of mitochondrial membrane potential, in Islets of Langerhans (PMID 29972271)
- Nicotine affects regulation of membrane potential, in Heart (PMID 10739749)
- Nicotine results in decreased response to oxidative stress (PMID 12377264)
- Nicotine results in increased response to oxidative stress, in Neutrophils, Cells, Cultured (PMID 3037731)
- Nicotine results in increased response to oxidative stress (PMID 19946227)
- Nicotine results in increased response to oxidative stress, in Peripheral Nervous System (PMID 12377264)
- Nicotine results in increased response to oxidative stress, in Central Nervous System (PMID 12377264)
- Nicotine results in increased vasoconstriction, in Blood Vessels (PMID 15500638)
- Nicotine results in increased vasoconstriction, in Coronary Vessels (PMID 19637760)
- Nicotine inhibits the reaction [KNG1 protein alternative form results in increased vasodilation], in Veins (PMID 10976548)
